A KEGG ortholog group

[Diseases]
* Primary ciliary dyskinesia (H00564)
* Deafness, autosomal recessive (H00605)

[Functional classification]
* KEGG Orthology (KO) > Brite Hierarchies > Protein families: signaling and cellular processes > Cytoskeleton proteins
* Cytoskeleton proteins > Eukaryotic cytoskeleton proteins > Actin filaments / Microfilaments > Actin-binding proteins > Cross-linking proteins

This ortholog is growth arrest-specific protein 2.
KEGG ortholog K24627
Symbol: GAS2, GAS2L

[Genes in model organisms]
* Homo sapiens (human): GAS2L1, GAS2L2, GAS2, GAS2L3
* Mus musculus (house mouse): Gas2, Gas2l3, Gas2l2, Gas2l1
* Drosophila melanogaster (fruit fly): pigs
* Rattus norvegicus (rat): Gas2l2, Gas2l1, Gas2, Gas2l3
* Danio rerio (zebrafish): gas2l2, gas2a, gas2l3, gas2b, gas2l1

[Cross-references]
* GO: 0008093

[References]
* Collavin L et al. cDNA characterization and chromosome mapping of the human GAS2 gene. Genomics 48:265-9 (1998) PMID:9521882
* Goriounov D et al. Protein products of human Gas2-related genes on chromosomes 17 and 22 (hGAR17 and hGAR22) associate with both microfilaments and microtubules. J Cell Sci 116:1045-58 (2003) doi:10.1242/jcs.00272
* Stroud MJ et al. Characterization of G2L3 (GAS2-like 3), a new microtubule- and actin-binding protein related to spectraplakins. J Biol Chem 286:24987-95 (2011) doi:10.1074/jbc.M111.242263
